Organism: Homo sapiens
Source: CollecTRI2
Regulator class: other regulator or complex
Content: signed links from curated resources and from text mining of abstracts (ExTRI2); counts in brackets are statements of an increase or a decrease

Activated targets (5):
- CD86 (CD86 molecule): GOA
- CD80 (CD80 molecule): GOA
- NOS2 (nitric oxide synthase 2): GOA; PMID 26936882
- IL6 (interleukin 6): GOA
- TNF (tumor necrosis factor): GOA

Regulator: IL33 (interleukin 33)
